Nipal3 (MGI:MGI:1921802)
GO-CAM causal activity model. Organism: Mus musculus.

Annotated activities:
- Nipal3 acts causally upstream of or within behavior [PMID 19738379]
- Nipal3 acts causally upstream of or within immunoglobulin production [PMID 19738379]